Regulator: ROCK2 (Rho associated coiled-coil containing protein kinase 2)
Species: Homo sapiens
Database: CollecTRI2
Regulator class: other regulator or complex
Content: signed links from curated resources and from text mining of abstracts (ExTRI2); counts in brackets are statements of an increase or a decrease

Activated targets (10):
- ACTA1 (actin alpha 1, skeletal muscle): GOA
- TGFB1 (transforming growth factor beta 1): GOA
- FGF2 (fibroblast growth factor 2): GOA
- CCN2 (cellular communication network factor 2): GOA
- COL1A1 (collagen type I alpha 1 chain): GOA
- ACTA2 (actin alpha 2, smooth muscle): GOA
- LPP (LIM domain containing preferred translocation partner in lipoma): SIGNOR (2 up, 0 down); PMID 22886954
- NPPA (natriuretic peptide A): GOA
- MSN (moesin): GOA; PMID 24065547
- FN1 (fibronectin 1): GOA

Repressed targets (1):
- NOS3 (nitric oxide synthase 3): GOA
